Lipoprotein biosynthesis (diacylglyceryl transfer) in Dehalococcoides mccartyi (strain CBDB1)

Class: Protein modification

Member: Phosphatidylglycerol--prolipoprotein diacylglyceryl transferase, gene lgt (cbdbA926), UniProt Q3ZXW0, EC 2.5.1.145
  L-cysteinyl-[prolipoprotein] + a 1,2-diacyl-sn-glycero-3-phospho-(1'-sn-glycerol) = an S-1,2-diacyl-sn-glyceryl-L-cysteinyl-[prolipoprotein] + sn-glycerol 1-phosphate + H(+) [RHEA:56712]
  Location: Cell membrane; Multi-pass membrane protein
  Evidence for the pathway: by sequence model
